Reaction: Malonyl-CoA + Holo-[acyl-carrier protein] <-> Coenzyme A + Malonyl-[acyl-carrier protein] (SABIO-RK)

Bacillus subtilis: [acyl-carrier-protein] S-malonyltransferase (EC 2.3.1.39), fenF (Q9R9J2), mycA (Q9R9J1). Source: FenF: servicing the Mycosubtilin synthetase assembly line in trans (PMID 17330903).
  Holo-[acyl-carrier protein] + Malonyl-CoA => Coenzyme A + Malonyl-[acyl-carrier protein]; rate law Ping Pong Bi Bi; recombinant; pH 8.25; Km(Malonyl-CoA) 4.5e-05 ± 1.5e-05 M, kcat/Km(Holo-[acyl-carrier protein]) 1.8e+04 ± 600 M^-1 s^-1, concentration(Holo-[acyl-carrier protein]) 0.0002 to 0.00167 M, Km(Holo-[acyl-carrier protein]) 0.00095 ± 9.3e-05 M, kcat/Km(Malonyl-CoA) 3.7e+05 ± 5000 M^-1 s^-1, concentration(unknown compound) 4e-09 M, concentration(Malonyl-CoA) 0.0001 to 0.000835 M, kcat 17 ± 1 s^-1
  Holo-[acyl-carrier protein] + Malonyl-CoA => Coenzyme A + Malonyl-[acyl-carrier protein]; rate law Ping Pong Bi Bi; recombinant; pH 8.25; concentration(unknown compound) 4e-09 M, kcat 15 ± 2 s^-1, concentration(Malonyl-CoA) 7.5e-05 to 0.0006 M, kcat/Km(Holo-[acyl-carrier protein]) 5500 ± 600 M^-1 s^-1, Km(Malonyl-CoA) 0.00011 ± 2e-05 M, kcat/Km(Malonyl-CoA) 1.4e+05 ± 1.6e+04 M^-1 s^-1, concentration(Holo-[acyl-carrier protein]) 0.00025 to 0.002 M, Km(Holo-[acyl-carrier protein]) 0.0027 ± 0.0004 M
  Malonyl-CoA + Holo-[acyl-carrier protein] => Coenzyme A + Malonyl-[acyl-carrier protein]; rate law Ping Pong Bi Bi; recombinant; pH 8.25; kcat/Km(Holo-[acyl-carrier protein]) 2.05e+04 ± 500 M^-1 s^-1, concentration(Holo-[acyl-carrier protein]) 2e-06 to 1.5e-05 M, concentration(unknown compound) 2e-08 M, kcat 0.09 ± 0.04 s^-1, Km(Holo-[acyl-carrier protein]) 5e-06 ± 2.4e-06 M, kcat/Km(Malonyl-CoA) 270 ± 40 M^-1 s^-1, Km(Malonyl-CoA) 0.00035 ± 0.00018 M, concentration(Malonyl-CoA) 2.5e-05 to 0.0002 M
  Malonyl-CoA + Holo-[acyl-carrier protein] => Coenzyme A + Malonyl-[acyl-carrier protein]; rate law Ping Pong Bi Bi; recombinant; pH 8.25; Km(Holo-[acyl-carrier protein]) 0.00047 ± 5.9e-05 M, kcat/Km(Malonyl-CoA) 5.1e+04 ± 2000 M^-1 s^-1, concentration(Holo-[acyl-carrier protein]) 3e-05 to 0.00015 M, concentration(Malonyl-CoA) 5e-05 to 0.0006 M, concentration(unknown compound) 5e-09 M, kcat/Km(Holo-[acyl-carrier protein]) 2.44e+04 ± 500 M^-1 s^-1, Km(Malonyl-CoA) 0.000224 ± 2.7e-05 M, kcat 12 ± 1 s^-1